Reaction: Lactosylceramide (MNXM1108012) + H2O (WATER) = D-galactose (MNXM1108176) + Glucosylceramide (MNXM1371167)
Not balanced or not checked.
Compounds:
- Lactosylceramide (MNXM1108012; keggC:C01290), C31H56NO13*, charge 0, SMILES [*]C(=O)N[C@@H](CO[C@@H]1O[C@H](CO)[C@@H](O[C@@H]2O[C@H](CO)[C@H](O)[C@H](O)[C@H]2O)[C@H](O)[C@H]1O)[C@H](O)/C=C/CCCCCCCCCCCCC
- H2O (WATER; mnx:WATER), H2O, charge 0, SMILES [H]O[H]
- D-galactose (MNXM1108176; chebi:4139), C6H12O6, charge 0, SMILES OC[C@H]1OC(O)[C@H](O)[C@@H](O)[C@H]1O
- Glucosylceramide (MNXM1371167; keggC:C01190), C25H46NO8*, charge 0, SMILES [*]C(=O)N[C@@H](CO[C@@H]1O[C@H](CO)[C@@H](O)[C@H](O)[C@H]1O)[C@H](O)/C=C/CCCCCCCCCCCCC

The same reaction in each source database:
- KEGG: Lactosylceramide + H2O <=> Glucosylceramide + D-Galactose

Names: beta-D-galactosyl-1,4-beta-D-glucosylceramide galactohydrolase; beta-galactosidase
EC numbers: 3.2.1.23 (beta-galactosidase)
Source identifiers: KEGG R03355
MetaNetX MNXR148114
